Pathway figure: Role of Leukotriene B4 Receptor-2 in Mast Cells in Allergic Airway Inflammation.
Paper: Role of Leukotriene B4 Receptor-2 in Mast Cells in Allergic Airway Inflammation. Sun-Young Kwon, et al. Int J Mol Sci. 2019 Jun;20(12):2897. PMC6627931, Figure 1
Automatic matches of the figure's words to Homo sapiens gene names (unchecked): IL33, TLR4, ST2, MYD88, NOX1, LTB

Caption: Scheme of BLT2-dependent lipopolysaccharide/Toll-like receptors 4 (LPS/TLR4), interleukin (IL)-33/ST2, or allergen/ high-affinity IgE receptor (FcεRI) immune response signaling pathways responsible for IL-13 synthesis in mast cells, contributing to the allergic airway inflammation. Mast cells activation by allergen/FcεRI, LPS/TLR4, or IL-33/ST2 stimuli activates cytosolic phospholipase A2(cPLA2)-5-/12-LO-BLT2 cascades and induces allergic airway inflammation by significantly increasing Th2 cytokines synthesis (e.g., IL-13) production via the reactive oxygen species-nuclear factor kappa-light-chain-enhancer of activated B cells (ROS-NFκB) pathway.
